AGN 193109
Homo sapiens, Comparative Toxicogenomics Database, MeSH C096920

Interactions in context:
- AGN 193109 inhibits the reaction [Fenretinide results in increased activity of CASP2 protein] (PMID 16972258)
- AGN 193109 inhibits the reaction [5-demethylnobiletin results in decreased expression of and results in increased cleavage of CASP3 protein] (PMID 33058988)
- AGN 193109 inhibits the reaction [Fenretinide results in increased activity of CASP3 protein] (PMID 16972258)
- AGN 193109 inhibits the reaction [nobiletin results in decreased expression of and results in increased cleavage of CASP3 protein] (PMID 33058988)
- AGN 193109 inhibits the reaction [tangeretin results in decreased expression of and results in increased cleavage of CASP3 protein] (PMID 33058988)
- AGN 193109 inhibits the reaction [nobiletin results in increased cleavage of CASP8 protein] (PMID 33058988)
- AGN 193109 inhibits the reaction [tangeretin results in increased cleavage of CASP8 protein] (PMID 33058988)
- AGN 193109 inhibits the reaction [5-demethylnobiletin results in decreased expression of and results in increased cleavage of CASP9 protein] (PMID 33058988)
- AGN 193109 inhibits the reaction [nobiletin results in decreased expression of and results in increased cleavage of CASP9 protein] (PMID 33058988)
- AGN 193109 inhibits the reaction [tangeretin results in decreased expression of and results in increased cleavage of CASP9 protein] (PMID 33058988)
- AGN 193109 inhibits the reaction [4-(2-(5,6,7,8-tetrahydro-5,5,8,8-tetramethyl-2-naphthalenyl)-1-propenyl)benzoic acid results in increased expression of CYP26A1 mRNA] (PMID 15589975)
- AGN 193109 inhibits the reaction [Aldrin results in increased expression of CYP26A1 mRNA] (PMID 15589975)
- AGN 193109 inhibits the reaction [Chlordan results in increased expression of CYP26A1 mRNA] (PMID 15589975)
- AGN 193109 inhibits the reaction [Dieldrin results in increased expression of CYP26A1 mRNA] (PMID 15589975)
- AGN 193109 inhibits the reaction [Endosulfan results in increased expression of CYP26A1 mRNA] (PMID 15589975)
- AGN 193109 inhibits the reaction [Endrin results in increased expression of CYP26A1 mRNA] (PMID 15589975)
- AGN 193109 inhibits the reaction [Tretinoin results in increased expression of CYP26A1 mRNA] (PMID 30709899)
- AGN 193109 inhibits the reaction [Fenretinide results in increased expression of DDIT3 protein] (PMID 16972258)
- AGN 193109 inhibits the reaction [Fenretinide results in increased expression of HMOX1 mRNA] (PMID 16972258)
- AGN 193109 inhibits the reaction [Fenretinide results in increased expression of HMOX1 protein] (PMID 16972258)
- AGN 193109 inhibits the reaction [5-demethylnobiletin results in decreased expression of and results in increased cleavage of PARP1 protein] (PMID 33058988)
- AGN 193109 inhibits the reaction [nobiletin results in decreased expression of and results in increased cleavage of PARP1 protein] (PMID 33058988)
- AGN 193109 inhibits the reaction [tangeretin results in decreased expression of and results in increased cleavage of PARP1 protein] (PMID 33058988)
- AGN 193109 binds to and results in decreased activity of RARA protein (PMID 15589975)
- AGN 193109 binds to and results in decreased activity of RARB protein (PMID 15589975)
- AGN 193109 inhibits the reaction [5-demethylnobiletin results in increased expression of RARB protein] (PMID 33058988)
- AGN 193109 inhibits the reaction [nobiletin results in increased expression of RARB protein] (PMID 33058988)
- AGN 193109 inhibits the reaction [tangeretin results in increased expression of RARB protein] (PMID 33058988)
- AGN 193109 inhibits the reaction [Tretinoin results in increased expression of RARB protein] (PMID 16894348)
- AGN 193109 binds to and results in decreased activity of RARG protein (PMID 15589975)
- AGN 193109 inhibits the reaction [Isotretinoin results in increased expression of RARRES1 mRNA] (PMID 16575387)
- AGN 193109 inhibits the reaction [Tretinoin results in increased expression of TGM2 protein] (PMID 16158052)

Effects on cell and tissue processes:
- AGN 193109 inhibits the reaction [5-demethylnobiletin results in increased apoptotic process], in Stomach, Cell Line, Tumor (PMID 33058988)
- AGN 193109 inhibits the reaction [nobiletin results in increased apoptotic process], in Stomach, Cell Line, Tumor (PMID 33058988)
- AGN 193109 inhibits the reaction [tangeretin results in increased apoptotic process], in Stomach, Cell Line, Tumor (PMID 33058988)
- AGN 193109 inhibits the reaction [5-demethylnobiletin results in decreased cellular metabolic process], in Stomach, Cell Line, Tumor (PMID 33058988)
- AGN 193109 inhibits the reaction [nobiletin results in decreased cellular metabolic process], in Stomach, Cell Line, Tumor (PMID 33058988)
- AGN 193109 inhibits the reaction [tangeretin results in decreased cellular metabolic process], in Stomach, Cell Line, Tumor (PMID 33058988)
